GMP biosynthesis: steps and enzymes across species

Class: Purine metabolism. Curated in 636 organisms.

Sub-pathway: GMP from XMP (L-Gln route)
Step 1 of 1:
- GMP synthase [glutamine-hydrolyzing] (EC 6.3.5.2), 584 proteins: XMP + L-glutamine + ATP + H2O = GMP + L-glutamate + AMP + diphosphate + 2 H(+)
- GMP synthase [glutamine-hydrolyzing] subunit A (EC 6.3.5.2), 36 proteins: XMP + L-glutamine + ATP + H2O = GMP + L-glutamate + AMP + diphosphate + 2 H(+)
- GMP synthase [glutamine-hydrolyzing] subunit B (EC 6.3.5.2), 35 proteins: XMP + L-glutamine + ATP + H2O = GMP + L-glutamate + AMP + diphosphate + 2 H(+)
- Probable GMP synthase [glutamine-hydrolyzing] (EC 6.3.5.2), 4 proteins: XMP + L-glutamine + ATP + H2O = GMP + L-glutamate + AMP + diphosphate + 2 H(+)
- Putative GMP synthase [glutamine-hydrolyzing] (EC 6.3.5.2), 2 proteins: XMP + L-glutamine + ATP + H2O = GMP + L-glutamate + AMP + diphosphate + 2 H(+)
- GMP synthase [glutamine-hydrolyzing] 1 (EC 6.3.5.2), 1 protein: XMP + L-glutamine + ATP + H2O = GMP + L-glutamate + AMP + diphosphate + 2 H(+)
- Putative GMP synthase [glutamine-hydrolyzing] 2 (EC 6.3.5.2), 1 protein: XMP + L-glutamine + ATP + H2O = GMP + L-glutamate + AMP + diphosphate + 2 H(+)
